Organism: Aspergillus nomiae NRRL (strain ATCC 15546 / NRRL 13137 / CBS 260.88 / M93)

Member: O-methyltransferase rstn1, gene rstn1, UniProt A0A0L1JF88, EC 2.1.1.-
  desmethylrestrictinol + S-adenosyl-L-methionine => restrictinol + S-adenosyl-L-homocysteine + H(+) [RHEA:81531] PMID:33857369
  Function: O-methyltransferase; part of the gene cluster that mediates the biosynthesis of the tetrahydropyranyl antifungal agent restricticin that acts as an inhibitor of CYP51 and blocks the ergosterol biosynthesis (PubMed:33857369). Within the pathway, rstn1 uses S-adenosylmethionine to methylate position C4 of desmethylrestrictinol to produce restrictinol (PubMed:33857369). The highly reducing polyketide synthase rstn3, the short chain dehydrogenase rstn4, the cyclase rstn5, the FAD-dependent monooxygenase rstn6 and the enoylreductase rstn7 are required to generate the first stable intermediate desmethylrestrictinol. Rstn3 with rstn7 biosynthesize the first polyketide chain intermediate that is reduced by rstn4, followed by epoxidation by rstn6 before 6-endo cyclization via epoxide opening by rstn5 leads to desmethylrestrictinol. The methyltransferase rstn1 then catalyzes the C4 O-methylation of desmethylrestrictinol to produce restrictinol, and the nonribosomal peptide synthetase rstn8 catalyzes the C3 esterification of restrictinol with glycine that leads to restricticin (PubMed:33857369).
  Evidence for the pathway: experimental (PMID:33857369)
Member: Highly reducing polyketide synthase rstn3, gene rstn3, UniProt A0A0L1JG62, EC 1.-.-.-, 2.3.1.-
  Cofactors: pantetheine 4'-phosphate
  Function: Highly reducing polyketide synthase; part of the gene cluster that mediates the biosynthesis of the tetrahydropyranyl antifungal agent restricticin that acts as an inhibitor of CYP51 and blocks the ergosterol biosynthesis (PubMed:33857369). The highly reducing polyketide synthase rstn3, the short chain dehydrogenase rstn4, the cyclase rstn5, the FAD-dependent monooxygenase rstn6 and the enoylreductase rstn7 are required to generate the first stable intermediate desmethylrestrictinol. Rstn3 with rstn7 biosynthesize the first polyketide chain intermediate that is reduced by rstn4, followed by epoxidation by rstn6 before 6-endo cyclization via epoxide opening by rstn5 leads to desmethylrestrictinol. The methyltransferase rstn1 then catalyzes the C4 O-methylation of desmethylrestrictinol to produce restrictinol, and the nonribosomal peptide synthetase rstn8 catalyzes the C3 esterification of restrictinol with glycine that leads to restricticin (PubMed:33857369).
  Evidence for the pathway: experimental (PMID:33857369)
Member: Short chain dehydrogenase rstn4, gene rstn4, UniProt P9WEG6, EC 1.1.1.-
  Function: Short chain dehydrogenase; part of the gene cluster that mediates the biosynthesis of the tetrahydropyranyl antifungal agent restricticin that acts as an inhibitor of CYP51 and blocks the ergosterol biosynthesis (PubMed:33857369). The highly reducing polyketide synthase rstn3, the short chain dehydrogenase rstn4, the cyclase rstn5, the FAD-dependent monooxygenase rstn6 and the enoylreductase rstn7 are required to generate the first stable intermediate desmethylrestrictinol. Rstn3 with rstn7 biosynthesize the first polyketide chain intermediate that is reduced by rstn4, followed by epoxidation by rstn6 before 6-endo cyclization via epoxide opening by rstn5 leads to desmethylrestrictinol. The methyltransferase rstn1 then catalyzes the C4 O-methylation of desmethylrestrictinol to produce restrictinol, and the nonribosomal peptide synthetase rstn8 catalyzes the C3 esterification of restrictinol with glycine that leads to restricticin (PubMed:33857369).
  Evidence for the pathway: experimental (PMID:33857369)
Member: Terpene cyclase rstn5, gene rstn5, UniProt P9WEG7, EC 5.4.99.-
  Location: Membrane; Multi-pass membrane protein
  Function: Cyclase; part of the gene cluster that mediates the biosynthesis of the tetrahydropyranyl antifungal agent restricticin that acts as an inhibitor of CYP51 and blocks the ergosterol biosynthesis (PubMed:33857369). The highly reducing polyketide synthase rstn3, the short chain dehydrogenase rstn4, the cyclase rstn5, the FAD-dependent monooxygenase rstn6 and the enoylreductase rstn7 are required to generate the first stable intermediate desmethylrestrictinol. Rstn3 with rstn7 biosynthesize the first polyketide chain intermediate that is reduced by rstn4, followed by epoxidation by rstn6 before 6-endo cyclization via epoxide opening by rstn5 leads to desmethylrestrictinol. The methyltransferase rstn1 then catalyzes the C4 O-methylation of desmethylrestrictinol to produce restrictinol, and the nonribosomal peptide synthetase rstn8 catalyzes the C3 esterification of restrictinol with glycine that leads to restricticin (PubMed:33857369).
  Evidence for the pathway: experimental (PMID:33857369)
Member: FAD-dependent monooxygenase rstn6, gene rstn6, UniProt A0A0L1JEZ9, EC 1.-.-.-
  Cofactors: FAD
  Function: FAD-dependent monooxygenase; part of the gene cluster that mediates the biosynthesis of the tetrahydropyranyl antifungal agent restricticin that acts as an inhibitor of CYP51 and blocks the ergosterol biosynthesis (PubMed:33857369). The highly reducing polyketide synthase rstn3, the short chain dehydrogenase rstn4, the cyclase rstn5, the FAD-dependent monooxygenase rstn6 and the enoylreductase rstn7 are required to generate the first stable intermediate desmethylrestrictinol. Rstn3 with rstn7 biosynthesize the first polyketide chain intermediate that is reduced by rstn4, followed by epoxidation by rstn6 before 6-endo cyclization via epoxide opening by rstn5 leads to desmethylrestrictinol. The methyltransferase rstn1 then catalyzes the C4 O-methylation of desmethylrestrictinol to produce restrictinol, and the nonribosomal peptide synthetase rstn8 catalyzes the C3 esterification of restrictinol with glycine that leads to restricticin (PubMed:33857369).
  Evidence for the pathway: experimental (PMID:33857369)
Member: Trans-enoyl reductase rstn7, gene rstn7, UniProt A0A0L1JEX1, EC 1.-.-.-
  Function: Trans-enoyl reductase; part of the gene cluster that mediates the biosynthesis of the tetrahydropyranyl antifungal agent restricticin that acts as an inhibitor of CYP51 and blocks the ergosterol biosynthesis (PubMed:33857369). The highly reducing polyketide synthase rstn3, the short chain dehydrogenase rstn4, the cyclase rstn5, the FAD-dependent monooxygenase rstn6 and the enoylreductase rstn7 are required to generate the first stable intermediate desmethylrestrictinol. Rstn3 with rstn7 biosynthesize the first polyketide chain intermediate that is reduced by rstn4, followed by epoxidation by rstn6 before 6-endo cyclization via epoxide opening by rstn5 leads to desmethylrestrictinol. The methyltransferase rstn1 then catalyzes the C4 O-methylation of desmethylrestrictinol to produce restrictinol, and the nonribosomal peptide synthetase rstn8 catalyzes the C3 esterification of restrictinol with glycine that leads to restricticin (PubMed:33857369).
  Evidence for the pathway: experimental (PMID:33857369)
Member: Nonribosomal peptide synthetase rstn8, gene rstn8, UniProt A0A0L1JF11, EC 6.3.2.-
  restrictinol + glycine + H(+) => restricticin + H2O [RHEA:81535] PMID:33857369
  Cofactors: pantetheine 4'-phosphate
  Evidence for the pathway: experimental (PMID:33857369)

Pathway: Antifungal biosynthesis in Aspergillus nomiae NRRL (strain ATCC 15546 / NRRL 13137 / CBS 260.88 / M93).
